Pathway figure: Roles of NRF2 in Modulating Cellular Iron Homeostasis
Paper: The Roles of NRF2 in Modulating Cellular Iron Homeostasis. Michael John Kerins, et al. Antioxid Redox Signal. 2018 Dec 10;29(17):1756-1773. PMC6208163, F2
Text mining of the figure suggests these Homo sapiens genes: FECH, ABCB6, MAF

Caption: NRF2 regulates heme synthesis. Several genes involved in the heme biosynthetic pathway are transcription targets of NRF2 (red-colored genes). These genes include ABCB6, which transports coporphyrinogen III from the cytosol to the mitochondrial intermembrane space, and FECH, which inserts ferrous iron into the protoporphyrin ring. ABCB6, ATP binding cassette subfamily B member 6; FECH, ferrochelatase.
